Signaling role for chloride in the bidirectional communication between neurons and astrocytes
The signaling role for chloride in the bidirectional communication between neurons and astrocytes. Corinne S. Wilson, et al. Neurosci Lett. 2019 Jan 10;689:33-44. PMC6037612, F4

The transfer of information from neurons to astrocytes, and the reverse process, are schematically separated by a dashed line. Top, Neurons alter astrocytic [Cl−]i through the release of both excitatory and inhibitory neurotransmitters. Glutamate uptake through the Na+/K+-dependent excitatory amino acid transporters EAAT1 and EAAT2, gates the Cl− permeability pore. Additionally, glutamate, ATP and several other signaling molecules activate GPCR pathways (such as mGluR receptors) and stimulate Cl− uptake via NKCC1. Uptake of the inhibitory transmitter GABA through the GABA transporters, GAT-1 or GAT-3, is stoichiometrically associated with the symport of 2 Na+ and one Cl−. Bottom, Astrocytes directly modify neuronal [Cl−]i via release of the gliotransmitters, GABA and taurine, which subsequently activate Cl− fluxes through the neuronal GABAA and glycine receptor (GlyR) channels. The main pathway for astrocytic GABA and taurine release is thought to be the volume-regulated anion channel (VRAC), but other release mechanisms also exist. See text for additional details.
